Pathway figure: Contribution of SARS-CoV-2 to neurodegeneration via invasion into CNS
Paper: Pathophysiological Clues to How the Emergent SARS-CoV-2 Can Potentially Increase the Susceptibility to Neurodegeneration. Mahsa Dolatshahi, et al. Mol Neurobiol. 2021 Jan 8 :1-16. PMC7791539, F1

Caption: Contribution of SARS-CoV-2 to neurodegeneration via invasion into CNS. SARS-CoV-2 can directly invade olfactory bulb, penetrate brain via retrograde axonal transport from peripheral nerve endings, or reach brain via hematogenous pathway. Virus invasion along with excessive peripheral cytokine production, due to the septicemia, upregulate central cytokine production and will enhance the microglial activation, which along with T cell infiltration lead to neuroinflammation and contribute to neurodegeneration. Furthermore, it has been shown that SARS-CoV spike protein can promote Endoplasmic reticulum (ER) unfolded protein response, impair autophagy and proteostasis in mitochondria and culminate in misfolded protein accumulation and apoptosis
